Guanylate kinase (gene GUK1, UniProt Q16774, HMDBP00930, locus 1q32-q41); also called GMP kinase

Organism: Homo sapiens
Type: enzyme
EC: 2.7.4.8
General function: Involved in guanylate kinase activity
Specific function: Essential for recycling GMP and indirectly, cGMP.
Domains: Guanylate_kin (PF00625)

Reactions:
reaction R00332 (experimental data)
reaction R02090 (experimental data)

Pathways:
Adenine phosphoribosyltransferase deficiency (APRT) (SMP00535); Adenosine Deaminase Deficiency (SMP00144); Adenylosuccinate Lyase Deficiency (SMP00167); AICA-Ribosiduria (SMP00168); Azathioprine Action Pathway (SMP00427); Gout or Kelley-Seegmiller Syndrome (SMP00365); Lesch-Nyhan Syndrome (LNS) (SMP00364); Mercaptopurine Action Pathway (SMP00428); Mitochondrial DNA depletion syndrome (SMP00536); Molybdenum Cofactor Deficiency (SMP00203); Myoadenylate deaminase deficiency (SMP00537); Purine metabolism (map00230); Purine metabolism (map00230); Purine Nucleoside Phosphorylase Deficiency (SMP00210); Thioguanine Action Pathway (SMP00430); Xanthine Dehydrogenase Deficiency (Xanthinuria) (SMP00220); Xanthinuria type I (SMP00512); Xanthinuria type II (SMP00513)

Associated metabolites:
Guanosine monophosphate (PMID 17139284, 17016423, 10592235); Guanosine diphosphate; dGDP; 2'-Deoxyguanosine 5'-monophosphate; Adenosine triphosphate; ADP

Gene Ontology:
Biological process: drug metabolic process; purine nucleotide metabolic process; nucleobase-containing small molecule interconversion
Cellular component: cytosol
Function: catalytic activity; phosphotransferase activity, phosphate group as acceptor; transferase activity; transferase activity, transferring phosphorus-containing groups; guanylate kinase activity
Molecular function: ATP binding; guanylate kinase activity
Process: metabolic process; nitrogen compound metabolic process; cellular nitrogen compound metabolic process; nucleobase, nucleoside, nucleotide and nucleic acid metabolic process; nucleobase, nucleoside and nucleotide metabolic process; nucleoside phosphate metabolic process; nucleotide metabolic process; purine nucleotide metabolic process

References:
PMID 15489334, PMID 8647247, PMID 8663313